KEGG pathway: Lysine biosynthesis

42 reactions in ModelSEED biochemistry, ordered through shared intermediates.

1. rxn00202 | acetyl-CoA:2-oxoglutarate C-acetyltransferase (thioester-hydrolysing, carboxymethyl forming) | CoA + H+ + Homocitrate <=> H2O + Acetyl-CoA + 2-Oxoglutarate | EC 2.3.3.14, 4.1.3.21; dG'0 8.3 +/- 0.7 kcal/mol (eQuilibrator)
2. rxn01423 | L-2-aminoadipate:2-oxoglutarate aminotransferase | 2-Oxoglutarate + L-2-Aminoadipate <=> L-Glutamate + 2-Oxoadipate | EC 2.6.1.39; dG'0 -0.2 +/- 0.0 kcal/mol (openTECR)
3. rxn16620 | LysW-gamma-L-lysine:2-oxoglutarate 6-aminotransferase | L-Glutamate + LysW-gamma-L-alpha-aminoadipate 6-semialdehyde <=> 2-Oxoglutarate + LysW-gamma-L-lysine | EC 2.6.1.-, 2.6.1.ah
4. rxn03086 | R04467 | 2-Oxoglutarate + N-acetyl-LL-2,6-diaminopimelate <=> L-Glutamate + L-2-Acetamido-6-oxopimelate | EC 2.6.1.-; dG'0 -2.0 +/- 0.5 kcal/mol (eQuilibrator)
5. rxn01663 | N6-(L-1,3-Dicarboxypropyl)-L-lysine:NADP+ oxidoreductase | H2O + NADP + Saccharopine <=> NADPH + L-Glutamate + H+ + Allysine | EC 1.5.1.10
6. rxn03087 | N-Succinyl-L-2,6-diaminoheptanedioate:2-oxoglutarate amino-transferase | 2-Oxoglutarate + N-Succinyl-L-2,6-diaminopimelate <=> L-Glutamate + N-Succinyl-L-2-amino-6-oxopimelate | EC 2.6.1.17; dG'0 0.1 +/- 0.0 kcal/mol (openTECR)
7. rxn03031 | Succinyl-CoA:2,3,4,5-tetrahydropyridine-2,6-dicarboxylate N-succinyltransferase | H2O + Succinyl-CoA + tetrahydrodipicolinate <=> CoA + N-Succinyl-L-2-amino-6-oxopimelate | EC 2.3.1.117
8. rxn00337 | ATP:L-aspartate 4-phosphotransferase | ATP + L-Aspartate <=> ADP + 4-Phospho-L-aspartate | EC 2.7.2.4; dG'0 4.6 +/- 0.0 kcal/mol (openTECR)
9. rxn01643 | L-Aspartate-4-semialdehyde:NADP+ oxidoreductase (phosphorylating) | NADP + Phosphate + L-Aspartate4-semialdehyde <=> NADPH + H+ + 4-Phospho-L-aspartate | EC 1.2.1.11; dG'0 -2.1 +/- 1.0 kcal/mol (openTECR)
10. rxn00510 | N6-(L-1,3-Dicarboxypropyl)-L-lysine:NAD+ oxidoreductase (L-lysine-forming) | H2O + NAD + Saccharopine <=> NADH + 2-Oxoglutarate + L-Lysine + H+ | EC 1.5.1.7; dG'0 8.7 +/- 0.0 kcal/mol (openTECR)
11. rxn07441 | LL-2,6-diaminoheptanedioate:2-oxoglutarate aminotransferase | 2-Oxoglutarate + LL-2,6-Diaminopimelate => H2O + L-Glutamate + H+ + tetrahydrodipicolinate | EC 2.6.1.83
12. rxn02928 | 2,3,4,5-Tetrahydrodipicolinate:NAD+ oxidoreductase | NAD + tetrahydrodipicolinate <=> NADH + H+ + Dihydrodipicolinate | EC 1.3.1.26
13. rxn02929 | 2,3,4,5-Tetrahydrodipicolinate:NADP+ oxidoreductase | NADP + tetrahydrodipicolinate <=> NADPH + H+ + Dihydrodipicolinate | EC 1.3.1.26
14. rxn01301 | L-Homoserine:NAD+ oxidoreductase | NAD + L-Homoserine <=> NADH + H+ + L-Aspartate4-semialdehyde | EC 1.1.1.3; dG'0 2.8 +/- 0.0 kcal/mol (openTECR)
15. rxn40037 | L-aspartate-4-semialdehyde hydro-lyase [adding pyruvate and cyclizing; (2S,4S)-4-hydroxy-2,3,4,5-tetrahydrodipicolinate-forming] | Pyruvate + L-Aspartate4-semialdehyde => H2O + H+ + (2S,4S)-4-Hydroxy-2,3,4,5-tetrahydrodipicolinate | EC 4.3.3.7
16. rxn39451 | 2,3,4,5-tetrahydrodipicolinate:NAD+ 4-oxidoreductase | NADH + H+ + (2S,4S)-4-Hydroxy-2,3,4,5-tetrahydrodipicolinate => H2O + NAD + tetrahydrodipicolinate | EC 1.17.1.8; dG'0 -13.3 +/- 0.4 kcal/mol (eQuilibrator)
17. rxn03030 | Acetyl-CoA:L-2,3,4,5-tetrahydrodipicolinate N2-acetyltransferase | H2O + Acetyl-CoA + tetrahydrodipicolinate <=> CoA + L-2-Acetamido-6-oxopimelate | EC 2.3.1.89
18. rxn01302 | L-homoserine:NADP+ oxidoreductase | NADP + L-Homoserine <=> NADPH + H+ + L-Aspartate4-semialdehyde | EC 1.1.1.3; dG'0 3.6 +/- 1.1 kcal/mol (openTECR)
19. rxn01419 | (1R,2S)-1-hydroxybutane-1,2,4-tricarboxylate:NAD+ oxidoreductase (decarboxylating) | NAD + Homoisocitrate <=> NADH + CO2 + 2-Oxoadipate | EC 1.1.1.286, 1.1.1.87
20. rxn01972 | N6-Acetyl-LL-2,6-diaminoheptanedioate amidohydrolase | H2O + N-acetyl-LL-2,6-diaminopimelate <=> Acetate + LL-2,6-Diaminopimelate | EC 3.5.1.47; dG'0 -2.6 +/- 0.7 kcal/mol (eQuilibrator)
21. rxn01974 | LL-2,6-Diaminoheptanedioate 2-epimerase | LL-2,6-Diaminopimelate <=> meso-2,6-Diaminopimelate | EC 5.1.1.7; dG'0 -0.4 +/- 0.0 kcal/mol (openTECR)
22. rxn00313 | meso-2,6-diaminoheptanedioate carboxy-lyase (L-lysine-forming) | H+ + meso-2,6-Diaminopimelate => CO2 + L-Lysine | EC 4.1.1.20
23. rxn19159 | (2R,3R)-3-methylornithine synthase | L-Lysine <=> (2R,3R)-3-methylornithine | EC 5.4.99.58; dG'0 -0.3 +/- 0.5 kcal/mol (eQuilibrator)
24. rxn39966 | unnamed reaction | ATP + L-Lysine + (2R,3R)-3-methylornithine <=> Products of ATP breakdown + (2R,3R)-3-methylornithinyl-N6-lysine
25. rxn39967 | unnamed reaction | H2O + NAD + (2R,3R)-3-methylornithinyl-N6-lysine <=> NADH + NH3 + H+ + (2R,3R)-3-methylglutamyl-5-semialdehyde-N6-lysine | dG'0 10.7 +/- 0.5 kcal/mol (eQuilibrator)
26. rxn23371 | L-pyrrolysine synthase | (2R,3R)-3-methylglutamyl-5-semialdehyde-N6-lysine <=> H2O + H+ + Pyrrolysine
27. rxn01973 | N-Succinyl-LL-2,6-diaminoheptanedioate amidohydrolase | H2O + N-Succinyl-L-2,6-diaminopimelate <=> Succinate + LL-2,6-Diaminopimelate | EC 3.5.1.18
28. rxn02224 | L-2-aminoadipate-6-semialdehyde:NAD(P)+ 6-oxidoreductase | PPi + alpha-Aminoadipoyl-C6-AMP => ATP + H+ + L-2-Aminoadipate | EC 1.2.1.31
29. rxn16617 | LysW:L-2-aminoadipate ligase (ADP-forming) | ATP + L-2-Aminoadipate + alpha-Aminoadipate carrier protein LysW <=> ADP + Phosphate + H+ + LysW-gamma-L-alpha-aminoadipate | EC 6.3.2.-, 6.3.2.43
30. rxn16618 | ATP:LysW-gamma-L-alpha-aminoadipate 6-phosphotransferase | ATP + LysW-gamma-L-alpha-aminoadipate <=> ADP + LysW-gamma-L-alpha-aminoadipyl 6-phosphate | EC 2.7.2.-, 2.7.2.a
31. rxn16619 | LysW-gamma-L-alpha-aminoadipate 6-semialdehyde:NADP+ 6-oxidoreductase (phosphorylating) | NADPH + H+ + LysW-gamma-L-alpha-aminoadipyl 6-phosphate <=> NADP + Phosphate + LysW-gamma-L-alpha-aminoadipate 6-semialdehyde | EC 1.2.1.-, 1.2.1.ag
32. rxn02466 | 2-Hydroxybutane-1,2,4-tricarboxylate hydro-lyase | Homocitrate <=> H2O + cis-Homoaconitate | EC 4.2.1.114; dG'0 1.6 +/- 0.5 kcal/mol (eQuilibrator)
33. rxn03034 | Homoisocitrate hydro-lyase | Homoisocitrate <=> H2O + cis-Homoaconitate | EC 4.2.1.114, 4.2.1.36; dG'0 -0.4 +/- 0.8 kcal/mol (eQuilibrator)
34. rxn01991 | meso-2,6-diaminoheptanedioate:NADP+ oxidoreductase (deaminating) | H2O + NADP + meso-2,6-Diaminopimelate <=> NADPH + NH3 + H+ + L-2-Amino-6-oxopimelate | EC 1.4.1.16; dG'0 8.6 +/- 0.6 kcal/mol (eQuilibrator)
35. rxn03012 | R04336 | L-2-Amino-6-oxopimelate => H2O + H+ + tetrahydrodipicolinate | EC 3.5.99.-
36. rxn02011 | UDP-N-acetylmuramoyl-L-alanyl-D-glutamate:(L)-meso-2,6-diaminoheptanedioate gamma-ligase (ADP-forming) | ATP + meso-2,6-Diaminopimelate + UDP-N-acetylmuramoyl-L-alanyl-D-glutamate <=> ADP + Phosphate + H+ + UDP-N-acetylmuramoyl-L-alanyl-D-gamma-glutamyl-meso-2-6-diaminopimelate | EC 6.3.2.13; dG'0 -4.9 +/- 0.6 kcal/mol (eQuilibrator)
37. rxn03164 | UDP-N-acetylmuramoyl-L-alanyl-D-glutamyl-meso-2,6-diaminoheptanedioate:D-alanyl-D-alanine ligase(ADP-forming) | ATP + Ala-Ala + UDP-N-acetylmuramoyl-L-alanyl-D-gamma-glutamyl-meso-2-6-diaminopimelate <=> ADP + Phosphate + H+ + UDP-N-acetylmuramoyl-L-alanyl-D-glutamyl-6-carboxy-L-lysyl-D-alanyl- D-alanine | EC 6.3.2.10, 6.3.2.15
38. rxn06675 | L-2-Aminoadipate-6-semialdehyde:NAD(P)+ 6-oxidoreductase | NADPH + H+ + Aminoadip.-S <=> NADP + Allysine + Holo-Lys2 | EC 1.2.1.31
39. rxn06802 | L-2-Aminoadipate-6-semialdehyde:NAD(P)+ 6-oxidoreductase | alpha-Aminoadipoyl-C6-AMP + Holo-Lys2 <=> AMP + H+ + Aminoadip.-S | EC 1.2.1.31
40. rxn16621 | LysW-gamma-L-lysine carboxypeptidase | H2O + LysW-gamma-L-lysine <=> L-Lysine + alpha-Aminoadipate carrier protein LysW | EC 3.5.1.ai
41. rxn39452 | 2,3,4,5-tetrahydrodipicolinate:NADP+ 4-oxidoreductase | NADPH + H+ + (2S,4S)-4-Hydroxy-2,3,4,5-tetrahydrodipicolinate => H2O + NADP + tetrahydrodipicolinate | dG'0 -13.2 +/- 0.4 kcal/mol (eQuilibrator)
42. rxn39472 | UDP-N-acetylmuramoyl-L-alanyl-D-glutamyl-meso-2,6-diaminoheptanedioate:D-alanyl-D-alanine ligase(ADP-forming) | ATP + Ala-Ala + UDP-N-acetylmuramoyl-L-alanyl-D-gamma-glutamyl-meso-2-6-diaminopimelate <=> ADP + Phosphate + H+ + UDP-N-acetylmuramoyl-L-Ala-D-gamma-Glu-6-carboxy-L-Lys-(D-Ala)2 | dG'0 -5.0 +/- 0.5 kcal/mol (eQuilibrator)